MNXR138554: Phospholipase

Reaction: Phosphatidylglycerol (homo sapiens) (MNXM1107653) + H2O (WATER) = 1 acyl phosphoglycerol (MNXM13807) + R total 2 position (MNXM739609)
Not balanced or not checked.
Compounds:
- Phosphatidylglycerol (homo sapiens) (MNXM1107653; biggM:pglyc_hs), C8H12O10P*2, charge -1, SMILES [*]C(=O)OCC(COP(=O)([O-])OCC(O)CO)OC([*])=O
- H2O (WATER; mnx:WATER), H2O, charge 0, SMILES [H]O[H]
- 1 acyl phosphoglycerol (MNXM13807; biggM:1glyc_hs)
- R total 2 position (MNXM739609; biggM:Rtotal2), CO2*, charge -1, SMILES [*]C(=O)[O-]

The same reaction in each source database:
- BiGG LPS4e (Phospholipase): H+ + 1 acyl phosphoglycerol + R total 2 position = H2O H2O + Phosphatidylglycerol (homo sapiens)
